# FIGLA (folliculogenesis specific bHLH transcription factor)

Organism: Homo sapiens
Source: OmniPath curated transcription factor targets

Targets, with the resources that list them (1):
- TCF3 (transcription factor 3): CollecTRI, DoRothEA, TRRUST; PMID 18499083
